Organism: Geobacter metallireducens GS-15
Source: RegPrecise 3
Regulator type: Transcription factor
Regulation mode: activator
Size: 10 genes in 7 operons
Method: comparative genomics reconstruction; positions are relative to the first gene's start codon

Regulated operons:
- hcp. Site: TCTTGACCAAGGTCAAAG at -150 (score 5.5). Genes: hcp (Gmet_2834): Hydroxylamine reductase (EC 1.7.-.-).
- SSF140683. Site: TTTTGATTCACATCATAA at -73 (score 4.6). Genes: SSF140683 (Gmet_2513): SP0561-like superfamily hypothetical protein.
- COG1917. Site: TTTTGACCGGGGTCAAAC at -24 (score 5.2). Genes: COG1917 (Gmet_0691): hypothetical protein.
- ygbA-frdX1. Site: TTTTGACATTGGTCATGA at -2 (score 5). Genes: ygbA (Gmet_3184): hypothetical protein involved in nitrosative stress; frdX1 (Gmet_3185): Ferredoxin fused to uncharacterized domain.
- ndh-COG2006. Site: TTTTGACCACGGTCAAGG at -81 (score 5.3). Genes: ndh (Gmet_3041): NADH dehydrogenase (EC 1.6.99.3); COG2006 (Gmet_3040): Iron-sulfur cluster-binding protein.
- nrfH-nrfA. Site: CTTTGACATAAGTCAAGG at -112 (score 5.3). Genes: nrfH (Gmet_0295): Cytochrome c nitrite reductase, small subunit NrfH; nrfA (Gmet_0294): Cytochrome c552 precursor (EC 1.7.2.2).
- nrfA. Site: CCTTGACTTATGTCAAAG at -196 (score 5.3). Genes: nrfA (Gmet_0296): Cytochrome c552 precursor (EC 1.7.2.2).

Regulon: HcpR regulon
Biological process: Nitrosative stress response
Effector: Nitric oxide
Regulator family: CRP
Regulator locus tag: Gmet_0092
Regulog: HcpR - Desulfuromonadales
